L-galactose(out) + H(+)(out) = L-galactose(in) + H(+)(in)
Rhea reaction RHEA:66432

Left side:
- L-galactose [L-galactopyranose] (outside): CHEBI:37619; formula C6H12O6, charge 0; SMILES OC[C@@H]1OC(O)[C@@H](O)[C@H](O)[C@@H]1O
- H(+) [hydron] (outside): CHEBI:15378; formula H, charge 1; SMILES [H+]
Right side:
- L-galactose [L-galactopyranose] (inside): CHEBI:37619; formula C6H12O6, charge 0; SMILES OC[C@@H]1OC(O)[C@@H](O)[C@H](O)[C@@H]1O
- H(+) [hydron] (inside): CHEBI:15378; formula H, charge 1; SMILES [H+]
Reaction SMILES (left to right): OC[C@@H]1OC(O)[C@@H](O)[C@H](O)[C@@H]1O.[H+]>>OC[C@@H]1OC(O)[C@@H](O)[C@H](O)[C@@H]1O.[H+]
Status: approved, transport across a membrane, chemically balanced.
Cross-references: EcoCyc RXN0-7222; MetaCyc RXN0-7222

Enzymes curated in Swiss-Prot (1 proteins, 1 organisms):
- Escherichia coli (strain K12): fucP, L-fucose-proton symporter (P11551; experimental; PMID:2829831)

Literature: PMID:20877283, PMID:9826601, PMID:2829831
